Reaction: H(+) + ADP + phospho-heptosyl-phospho-heptosyl-heptosyl-Kdo2-lipidA = ATP + inner core oligosaccharide-lipid A
Mass and charge balanced.
Compounds:
- H(+) (MNXM1; mnx:PROTON), H, charge 1, SMILES [H+]
- ADP (MNXM40333; chebi:456216), C10H12N5O10P2, charge -3, SMILES NC1=NC=NC2=C1N=CN2[C@@H]1O[C@H](COP(=O)([O-])OP(=O)([O-])[O-])[C@@H](O)[C@H]1O
- phospho-heptosyl-phospho-heptosyl-heptosyl-Kdo2-lipidA (MNXM75133; metacycM:CPD0-2239), C131H230N2O63P4, charge -10, SMILES CCCCCCCCCCCCCC(=O)O[C@H](CCCCCCCCCCC)CC(=O)O[C@@H]1[C@@H](NC(=O)C[C@@H](CCCCCCCCCCC)OC(=O)CCCCCCCCCCC)[C@H](OC[C@H]2O[C@H](OP(=O)([O-])[O-])[C@H](NC(=O)C[C@H](O)CCCCCCCCCCC)[C@@H](OC(=O)C[C@H](O)CCCCCCCCCCC)[C@@H]2O)O[C@H](CO[C@]2(C(=O)[O-])C[C@@H](O[C@]3(C(=O)[O-])C[C@@H](O)[C@@H](O)[C@@H]([C@H](O)CO)O3)[C@@H](O[C@H]3O[C@H]([C@@H](O)CO)[C@@H](OP(=O)([O-])[O-])[C@H](O[C@@H]4O[C@H]([C@H](O)CO[C@H]5O[C@H]([C@@H](O)CO)[C@@H](O)[C@H](O)[C@@H]5O)[C@@H](OP(=O)([O-])[O-])[C@H](O)[C@@H]4O)[C@@H]3O)[C@@H]([C@H](O)CO)O2)[C@H]1OP(=O)([O-])[O-]
- ATP (MNXM3; chebi:30616), C10H12N5O13P3, charge -4, SMILES NC1=NC=NC2=C1N=CN2[C@@H]1O[C@H](COP(=O)([O-])OP(=O)([O-])OP(=O)([O-])[O-])[C@@H](O)[C@H]1O
- inner core oligosaccharide-lipid A (MNXM56168; metacycM:CPD0-2238), C131H231N2O60P3, charge -8, SMILES CCCCCCCCCCCCCC(=O)O[C@H](CCCCCCCCCCC)CC(=O)O[C@@H]1[C@@H](NC(=O)C[C@@H](CCCCCCCCCCC)OC(=O)CCCCCCCCCCC)[C@H](OC[C@H]2O[C@H](OP(=O)([O-])[O-])[C@H](NC(=O)C[C@H](O)CCCCCCCCCCC)[C@@H](OC(=O)C[C@H](O)CCCCCCCCCCC)[C@@H]2O)O[C@H](CO[C@]2(C(=O)[O-])C[C@@H](O[C@]3(C(=O)[O-])C[C@@H](O)[C@@H](O)[C@@H]([C@H](O)CO)O3)[C@@H](O[C@H]3O[C@H]([C@@H](O)CO)[C@@H](O)[C@H](O[C@@H]4O[C@H]([C@H](O)CO[C@H]5O[C@H]([C@@H](O)CO)[C@@H](O)[C@H](O)[C@@H]5O)[C@@H](OP(=O)([O-])[O-])[C@H](O)[C@@H]4O)[C@@H]3O)[C@@H]([C@H](O)CO)O2)[C@H]1OP(=O)([O-])[O-]

The same reaction in each source database:
- BiGG: ADP C10H12N5O10P2 + H+ + Phospho-heptosyl-phospho-heptosyl-heptosyl-kdo2-lipidA = ATP C10H12N5O13P3 + Heptosyl-phospho-heptosyl-heptosyl-kdo2-lipidA
- ModelSEED: ATP + heptosyl-phospho-heptosyl-heptosyl-kdo2-lipidA = ADP + H+ + phospho-heptosyl-phospho-heptosyl-heptosyl-kdo2-lipidA
- VMH: ATP + heptosyl-phospho-heptosyl-heptosyl-kdo2-lipidA => h + ADP + phospho-heptosyl-phospho-heptosyl-heptosyl-kdo2-lipidA

Names: LPS heptose kinase II (LPS core synthesis); HEPK2

Source identifiers: BiGG HEPK2, ModelSEED rxn08709, VMH HEPK2
MetaNetX MNXR138512
